Kdm5a (MGI:MGI:2136980)
Organism: Mus musculus
Type: Gene Ontology causal activity model

Annotated activities:
- Kdm5a has chromatin DNA binding [direct assay: PMID 18483221]
- Kdm5a has histone H3K4 demethylase activity [mutant phenotype: PMID 18483221]
- Kdm5a acts causally upstream of or within negative regulation of transcription by RNA polymerase II [mutant phenotype: PMID 18483221]
Other statements:
- Kdm5a (located in nucleus) [direct assay: PMID 18483221]
- Kdm5a (part of protein-DNA complex) [direct assay: PMID 18483221]